Cellular response to hypoxia in the pronephric duct and ionocytes enabled by ndrg1a Drer
GO-CAM causal activity model. Organism: Danio rerio.
Gene products: ndrg1a

Activities:
1. activity of ndrg1a [PMID 36214665]
   is causally upstream of or within negative regulation of cellular response to hypoxia [PMID 36214665]